Organism: Mycobacterium avium (strain 104)

Member: Bifunctional protein GlmU, gene glmU (MAV_1157), UniProt A0QBW9, EC 2.7.7.23, 2.3.1.157
  alpha-D-glucosamine 1-phosphate + acetyl-CoA = N-acetyl-alpha-D-glucosamine 1-phosphate + CoA + H(+) [RHEA:13725]
  N-acetyl-alpha-D-glucosamine 1-phosphate + UTP + H(+) = UDP-N-acetyl-alpha-D-glucosamine + diphosphate [RHEA:13509]
  Cofactors: Mg(2+)
  Location: Cytoplasm
  Evidence for the pathway: by sequence model

Pathway: LPS lipid A biosynthesis (bacterial outer membrane biogenesis) in Mycobacterium avium (strain 104).
